Rap1 activation signaling (through cAMP, PKA, Cbl and C3G) ( GPCR Adenosine A2A receptor signaling pathway )

Organism: Homo sapiens
Source: INOH (Pathway Commons 12) IEV_0002081

References, PMID: 11804588

Steps in order:

Reaction 1: Phosphorylation
Equation: Src → Src_sp {phosphorylated at 17}
Compartment: integral component of plasma membrane
Catalysed by: PKA catalytic subunit [extrinsic component of cytoplasmic side of plasma membrane]
Where:
  Src: any of SRC
  Src_sp: any of SRC
  PKA catalytic subunit: family of Homo sapiens PRKACA, PRKACG, PRKACB; Drosophila melanogaster Pka-C1
References, PMID: 11804588
Follows, from another pathway: PKA activation signaling ( GPCR signaling (G alpha s, PKA and ERK) )
Followed by: step 2

Reaction 2: Autophosphorylation
Equation: Src_sp {phosphorylated at 17} → Src_sp_yp {phosphorylated at 416, phosphorylated at 17}
Compartment: integral component of plasma membrane
Where:
  Src_sp_yp: any of SRC
References, PMID: 11804588
Followed by: step 3

Reaction 3: Phosphorylation
Equation: Cbl → Cbl_Tp {phosphorylated}
Compartment: extrinsic component of cytoplasmic side of plasma membrane
Catalysed by: Src_sp_yp {phosphorylated at 416, phosphorylated at 17} [integral component of plasma membrane]
Where:
  Cbl: any of CBL, CBLB, CBLC
  Cbl_Tp: any of CBL, CBLB, CBLC
References, PMID: 11804588
Followed by: step 5

Reaction 4: Binding
Equation: C3G (RAPGEF1) + Crk-L → Crk-L:C3G
Compartment: extrinsic component of cytoplasmic side of plasma membrane
Where:
  Crk-L: any of CRKL
  Crk-L:C3G = complex of C3G (RAPGEF1), Crk-L
References, PMID: 11804588
Followed by: step 5

Reaction 5: Binding
Equation: Cbl_Tp {phosphorylated} + Crk-L:C3G → (Crk-L:C3G):Cbl-L
Compartment: extrinsic component of cytoplasmic side of plasma membrane
Where:
  (Crk-L:C3G):Cbl-L = complex of Crk-L:C3G, Cbl_Tp {phosphorylated}
References, PMID: 11804588
Followed by: step 6

Reaction 6: Gdp-gtp exchange
Equation: Rap1:GDP → Rap1:GTP
Compartment: plasma membrane
Catalysed by: C3G (RAPGEF1) [extrinsic component of cytoplasmic side of plasma membrane]
Where:
  Rap1:GDP = complex of Rap1, GDP
  Rap1: any of RAP1A, RAP1B
  Rap1:GTP = complex of Rap1, GTP
References, PMID: 11804588

Participating genes (11): CBL, CBLB, CBLC, CRKL, PRKACA, PRKACB, PRKACG, RAP1A, RAP1B, RAPGEF1, SRC
Drosophila melanogaster genes: Pka-C1